Organism: Homo sapiens

Ligands in cell-cell communication lists:
- F2 (Prothrombin): listed by Baccin 2019 (via LIANA), CellChatDB (via LIANA), CellChatDB v2, CellPhoneDB v5, CellTalkDB, Cellinker (via LIANA), ConnectomeDB2025, EMBRACE (via LIANA), HPMR (via LIANA), LIANA consensus, LRdb, NicheNet v1, NicheNet v2, OmniPath ligrecextra, Pavlicev 2017, Qiao 2014, Ramilowski 2015, connectomeDB2020, iTALK; PARs signalling; secreted signaling; KEGG: hsa04080; Adhesion by Prothrombin; ligand-receptor; secreted ligand; literature supported; stimulation; PMID 10978167, 11356985, 10644723, 12563219, 9058715, 19586901, 14652070, 22972936, 23450633, 8136362, 18250335, 15707890, 20236938
- PLG (Plasminogen): listed by Baccin 2019 (via LIANA), CellChatDB (via LIANA), CellChatDB v2, CellTalkDB, ConnectomeDB2025, EMBRACE (via LIANA), LIANA consensus, LRdb, NicheNet v1, NicheNet v2, OmniPath ligrecextra, Ramilowski 2015, connectomeDB2020, iTALK; PARs signalling; secreted signaling; KEGG: hsa04080; secreted ligand; literature supported; predicted; stimulation; PMID 10978167
- GNAI2 (Guanine nucleotide-binding protein G(i) subunit alpha-2): listed by CellTalkDB, Cellinker (via LIANA), EMBRACE (via LIANA), LIANA consensus, LRdb, OmniPath ligrecextra, Ramilowski 2015, connectomeDB2020, iTALK; plasma membrane ligand; literature supported; PMID 10644723, 8982657, 16189514
- CTSG (Cathepsin G): listed by CellChatDB (via LIANA), CellChatDB v2, NicheNet v1, NicheNet v2, OmniPath ligrecextra; PARs signalling; secreted signaling; KEGG: hsa04080; stimulation; PMID 10978167
- PRSS1 (Serine protease 1): listed by CellChatDB (via LIANA), CellChatDB v2, LIANA consensus, NicheNet v2, OmniPath ligrecextra; PARs signalling; secreted signaling; KEGG: hsa04080; stimulation
- PRSS2 (Trypsin-2): listed by CellChatDB (via LIANA), CellChatDB v2, LIANA consensus, NicheNet v2, OmniPath ligrecextra; PARs signalling; secreted signaling; KEGG: hsa04080; stimulation
- PRSS3 (Trypsin-3): listed by CellChatDB (via LIANA), CellChatDB v2, LIANA consensus, NicheNet v2, OmniPath ligrecextra; PARs signalling; secreted signaling; KEGG: hsa04080; stimulation
- GZMA (Granzyme A): listed by CellChatDB (via LIANA), CellChatDB v2, LIANA consensus, OmniPath ligrecextra; PARs signalling; secreted signaling; KEGG: hsa04080; stimulation
- MMP1 (Interstitial collagenase): listed by NicheNet v2, Pavlicev 2017
- MMP2 (72 kDa type IV collagenase): listed by Cellinker (via LIANA), NicheNet v2
- PROC (Vitamin K-dependent protein C): listed by NicheNet v1, Pavlicev 2017; predicted
- AGT (Angiotensinogen): listed by NicheNet v1; predicted
- ANXA1 (Annexin A1): listed by NicheNet v1; predicted
- APP (Amyloid-beta precursor protein): listed by NicheNet v1; predicted
- AVP (Vasopressin-neurophysin 2-copeptin): listed by NicheNet v1; predicted
- BICD1 (Protein bicaudal D homolog 1): listed by Cellinker (via LIANA)
- C4A (Complement C4-A): listed by ConnectomeDB2025; PMID 28973891
- CCK (Cholecystokinin): listed by NicheNet v1; predicted
- Calcium: listed by MetaLinksDB; metabolite binding; score 908
- EDN1 (Endothelin-1): listed by NicheNet v1; predicted
- EDN2 (Endothelin-2): listed by NicheNet v1; predicted
- EDN3 (Endothelin-3): listed by NicheNet v1; predicted
- F2RL1 (Proteinase-activated receptor 2): listed by Cellinker (via LIANA)
- GAST (Gastrin): listed by NicheNet v1; predicted
- GCG (Pro-glucagon): listed by NicheNet v1; predicted
- GHRL (Appetite-regulating hormone): listed by NicheNet v1; predicted
- GNRH1 (Progonadoliberin-1): listed by NicheNet v1; predicted
- GRP (Gastrin-releasing peptide): listed by NicheNet v1; predicted
- Glycerol: listed by MetaLinksDB; metabolite binding; score 800
- Guanosine diphosphate: listed by MetaLinksDB; metabolite binding; score 900
- Guanosine triphosphate: listed by MetaLinksDB; metabolite binding; score 900
- HCRT (Hypocretin neuropeptide precursor): listed by NicheNet v1; predicted
- ITGA2B (Integrin alpha-IIb): listed by Cellinker (via LIANA)
- ITGB3 (Integrin beta-3): listed by Cellinker (via LIANA)
- KISS1 (Metastasis-suppressor KiSS-1): listed by NicheNet v1; predicted
- KLK1 (Kallikrein-1): listed by CellChatDB v2; KLK signalling; secreted signaling; PMID 35102281, 33543017
- KLK14 (Kallikrein-14): listed by CellChatDB v2; KLK signalling; secreted signaling; PMID 35102281
- KLK2 (Kallikrein-2): listed by CellChatDB v2; KLK signalling; secreted signaling; PMID 35102281
- KLK4 (Kallikrein-4): listed by CellChatDB v2; KLK signalling; secreted signaling; PMID 35102281
- KLK6 (Kallikrein-6): listed by CellChatDB v2; KLK signalling; secreted signaling; PMID 35102281
- KLK8 (Kallikrein-8): listed by CellChatDB v2; KLK signalling; secreted signaling; PMID 34552064
- KNG1 (Kininogen-1): listed by NicheNet v1; predicted
- MMP13 (Collagenase 3): listed by Pavlicev 2017
- NMB (Neuromedin-B): listed by NicheNet v1; predicted
- NMS (Neuromedin-S): listed by NicheNet v1; predicted
- NMU (Neuromedin-U): listed by NicheNet v1; predicted
- NPFF (Pro-FMRFamide-related neuropeptide FF): listed by NicheNet v1; predicted
- NPS (Neuropeptide S): listed by NicheNet v1; predicted
- NTS (Neurotensin/neuromedin N): listed by NicheNet v1; predicted
- OXT (Oxytocin-neurophysin 1 proprotein): listed by NicheNet v1; predicted
- PARD3 (Partitioning defective 3 homolog): listed by Cellinker (via LIANA)
- PMCH (Pro-MCH): listed by NicheNet v1; predicted
- PROCR (Endothelial protein C receptor): listed by Cellinker (via LIANA)
- PROK1 (Prokineticin-1): listed by NicheNet v1; predicted
- PROK2 (Prokineticin-2): listed by NicheNet v1; predicted
- QRFP (Orexigenic neuropeptide QRFP): listed by NicheNet v1; predicted
- SAA1 (Serum amyloid A-1 protein): listed by NicheNet v1; predicted
- Sodium: listed by MetaLinksDB; metabolite binding; score 800
- TAC1 (Protachykinin-1): listed by NicheNet v1; predicted
- TAC3 (Tachykinin-3): listed by NicheNet v1; predicted
- TRH (Pro-thyrotropin-releasing hormone): listed by NicheNet v1; predicted
- UTS2 (Urotensin-2): listed by NicheNet v1; predicted
- UTS2B (Urotensin-2B): listed by NicheNet v1; predicted
- XCL1 (Lymphotactin): listed by NicheNet v1; predicted
- XCL2 (Cytokine SCM-1 beta): listed by NicheNet v1; predicted

Receptor: F2R
Protein name: Proteinase-activated receptor 1